iCHOv1_DG44: Arginine and proline metabolism
Organism: Cricetulus griseus
27 reactions and 17 genes.
The model file names no subsystems; reactions are grouped by the subsystem or pathway that their identifiers have in BiGG, VMH, KEGG or MetaCyc, so a group may be only a fragment of its pathway.

1. Adenosylmethionine decarboxylase (ADMDC), EC 4.1.1.50
   S-Adenosyl-L-methionine + H+ -> S-Adenosylmethioninamine + CO2  (cytosol)
   Genes: Amd1
   Rhea 15982, 15983; KEGG R00178; MetaNetX MNXR95455

2. Spermidine synthase (SPMS), EC 2.5.1.16
   S-Adenosylmethioninamine + Putrescine -> 5-Methylthioadenosine + H+ + Spermidine  (cytosol)
   Genes: Srm
   Rhea 12724, 12721; KEGG R01920; MetaNetX MNXR95860

3. 5  methylthioadenosine phosphorylase (MTAP), EC 2.4.2.28
   5-Methylthioadenosine + Phosphate -> 5-Methylthio-5-deoxy-D-ribose 1-phosphate + Adenine  (cytosol)
   Genes: Mtap
   Rhea 11853, 11855; KEGG R01402; MetaNetX MNXR101745

4. Arginine decarboxylase, mitochondrial (ARGDCm), EC 4.1.1.19
   L-Arginine + H+ -> Agmatine + CO2  (mitochondria)
   Rhea 17641, 17642; KEGG R00566; MetaNetX MNXR95940

5. L hydroxyproline dehydrogenase  NAD   mitochondrial (HPROxm), EC 1.5.1.2, 1.5.1.12
   Trans 4 Hydroxy L proline + NAD+ <-> L 1 Pyrroline 3 hydroxy 5 carboxylate + 2 H+ + NADH  (mitochondria)
   Genes: Pycr1 or Pycr2
   KEGG R03291; MetaNetX MNXR100698

6. L hydroxyproline dehydrogenase  NADP   mitochondrial (HPROym), EC 1.5.1.2, 1.5.1.12
   Trans 4 Hydroxy L proline + NADP+ <-> L 1 Pyrroline 3 hydroxy 5 carboxylate + 2 H+ + NADPH  (mitochondria)
   Genes: Pycr1 or Pycr2
   KEGG R03293; MetaNetX MNXR100699

7. L 1 Pyrroline 3 hydroxy 5 carboxylate spontaneous conversion to L 4 Hydroxyglutamate semialdehyde  mitochondrial (PHCHGSm)
   L 1 Pyrroline 3 hydroxy 5 carboxylate + H2O + H+ <-> L 4 Hydroxyglutamate semialdehyde  (mitochondria)
   Genes: none (spontaneous)
   KEGG R04443; MetaNetX MNXR102617

8. L 4 hydroxyglutamate semialdehyde dehydrogenase  mitochondrial (4HGLSDm), EC 1.2.1.88
   L 4 Hydroxyglutamate semialdehyde + H2O + NAD+ <-> L erythro 4 Hydroxyglutamate + 2 H+ + NADH  (mitochondria)
   Genes: Aldh4a1
   Rhea 31246, 31244; KEGG R05051; MetaNetX MNXR95015

9. L-erythro-4-Hydroxyglutamate:2-oxoglutarate aminotransferase 2, mitochondrial (EHGLAT2m)
   L erythro 4 Hydroxyglutamate + Oxaloacetate -> 4 Hydroxy 2 oxoglutarate + L-Aspartate  (mitochondria)
   Genes: Got2
   MetaNetX MNXR97909

10. 2-dehydro-3-deoxy-phosphogluconate aldolase, mitochondrial (DDPGAm), EC 4.1.3.16, 4.1.3.42
   4 Hydroxy 2 oxoglutarate <-> Glyoxylate + Pyruvate  (mitochondria)
   Genes: Hoga1
   Rhea 18171, 18172; KEGG R00470; MetaNetX MNXR97219

11. L erythro 4 Hydroxyglutamate2 oxoglutarate aminotransferase  mitochondrial (EHGLATm), EC 2.6.1.23
   2-Oxoglutarate + L erythro 4 Hydroxyglutamate -> 4 Hydroxy 2 oxoglutarate + L-Glutamate  (mitochondria)
   Genes: Got2
   MetaNetX MNXR97908

12. L-1-Pyrroline-3-hydroxy-5-carboxylate:NADP+ oxidoreductase Arginine and proline metabolism EC:1.5.1.12 (r0686), EC 1.2.1.88
   L 1 Pyrroline 3 hydroxy 5 carboxylate + 2 H2O + NADP+ <-> L erythro 4 Hydroxyglutamate + H+ + NADPH  (mitochondria)
   KEGG R04445; MetaNetX MNXR105368

13. L 1 pyrroline 3 hydroxy 5 carboxylate dehydrogenase (PHCDm), EC 1.5.1.12, 1.2.1.88
   L 1 Pyrroline 3 hydroxy 5 carboxylate + 2 H2O + NAD+ -> L erythro 4 Hydroxyglutamate + H+ + NADH  (mitochondria)
   Genes: Aldh4a1
   Rhea 31155, 31158; KEGG R04444; MetaNetX MNXR102616

14. 5-Methylthio-5-deoxy-D-ribulose 1-phosphate dehydratase (MDRPD), EC 4.2.1.109
   5-Methylthio-5-deoxy-D-ribulose 1-phosphate -> 2,3-diketo-5-methylthio-1-phosphopentane + H2O  (cytosol)
   Genes: Apip
   Rhea 15550, 15549; KEGG R07392; MetaNetX MNXR125830

15. Aminobutyraldehyde dehydrogenase (ABUTD), EC 1.2.1.19, 1.2.1.3, 1.2.1.-
   4-Aminobutanal + H2O + NAD+ -> 4-Aminobutanoate + 2 H+ + NADH  (cytosol)
   Genes: Aldh9a1 or LOC100761706 or LOC100768367 or LOC100768654
   Rhea 19108, 19105; KEGG R02549; MetaNetX MNXR95191

16. L-Histidine:4-aminobutanoate ligase (AMP-forming) Urea cycle and metabolism of amino groups EC:6.3.2.11 (r0465)
   4-Aminobutanoate + ATP + L-Histidine -> Homocarnosine + AMP + H+ + Diphosphate  (cytosol)
   MetaNetX MNXR105344

17. Carbamoyl-phosphate synthase (glutamine-hydrolysing) (CBPS), EC 6.3.5.5
   2 ATP + L-Glutamine + H2O + Bicarbonate -> 2 ADP + Carbamoyl phosphate + L-Glutamate + 2 H+ + Phosphate  (cytosol)
   Genes: Cad
   Rhea 18635, 18633; KEGG R00575; MetaNetX MNXR96485

18. 2-keto-4-methylthiobutyrate transamination (UNK3), EC 2.6.1.57, 2.6.1.5
   2-keto-4-methylthiobutyrate + L-Glutamate -> 2-Oxoglutarate + L-Methionine  (cytosol)
   Rhea 25799, 25797; KEGG R07396; MetaNetX MNXR95923

19. Aminopeptidase (pro-gly) (AMPTASEPG)
   H2O + L-Prolinylglycine <-> Glycine + L-Proline  (cytosol)
   Rhea 28802, 28799; MetaNetX MNXR95829

20. Proline oxidase  L proline  NAD (PRO1x), EC 1.5.1.2, 1.5.99.8
   NAD+ + L-Proline -> 1-Pyrroline-5-carboxylate + 2 H+ + NADH  (cytosol)
   Genes: Prodh2
   Rhea 14106, 14105; KEGG R01248; MetaNetX MNXR102303

21. Pyrroline-5-carboxylate reductase(nadh) (P5CRx), EC 1.5.1.2, 1.5.99.8
   1-Pyrroline-5-carboxylate + 2 H+ + NADH -> NAD+ + L-Proline  (cytosol)
   Genes: Pycr2 or Pycr3
   Rhea 14106, 14105; KEGG R01248; MetaNetX MNXR102303

22. Proline dehydrogenase (PROD2), EC 1.5.-.-, 1.5.99.8
   FAD + L-Proline -> 1-Pyrroline-5-carboxylate + FADH2 + H+  (cytosol)
   Rhea 26124, 26127; KEGG R10507; MetaNetX MNXR103187

23. Pyrroline-5-carboxylate reductase (P5CR), EC 1.5.1.2
   1-Pyrroline-5-carboxylate + 2 H+ + NADPH -> NADP+ + L-Proline  (cytosol)
   Genes: Pycr3
   Rhea 14111, 14112; KEGG R01251; MetaNetX MNXR102302

24. Trans-4-Hydroxy-L-proline:NAD+ 5-oxidoreductase Arginine and proline metabolism EC:1.5.1.2 (HPROx), EC 1.5.1.12
   Trans 4 Hydroxy L proline + NAD+ <-> L 1 Pyrroline 3 hydroxy 5 carboxylate + 2 H+ + NADH  (cytosol)
   KEGG R03291; MetaNetX MNXR100698

25. 2-keto-4-methylthiobutyrate transamination (UNK2_cho)
   2-keto-4-methylthiobutyrate + L-Glutamine + 2 H+ -> L-Glutamate + L-Methionine  (cytosol)
   MetaNetX MNXR105128

26. Proline dehydrogenase (m) (PROD2m), EC 1.5.-.-, 1.5.99.8
   FAD + L-Proline -> 1-Pyrroline-5-carboxylate + FADH2 + H+  (mitochondria)
   Genes: Prodh or Prodh2
   Rhea 26124, 26127; KEGG R10507; MetaNetX MNXR103187

27. Pyrroline-5-carboxylate reductase, mitochondria (P5CRm), EC 1.5.1.2
   1-Pyrroline-5-carboxylate + 2 H+ + NADPH -> NADP+ + L-Proline  (mitochondria)
   Genes: Pycr1
   Rhea 14111, 14112; KEGG R01251; MetaNetX MNXR102302